Curated chemical-gene interactions, Comparative Toxicogenomics Database
Organism: Sus scrofa

Interactions in context:
- CYP3A29 protein results in increased oxidation of the compound (PMID 20863320)
- Ketoconazole inhibits the reaction [CYP3A29 protein results in increased oxidation of the compound] (PMID 20863320)
- Troleandomycin inhibits the reaction [CYP3A29 protein results in increased oxidation of the compound] (PMID 20863320)

Effects on cell and tissue processes:
- the compound inhibits the reaction [EDN1 protein results in increased regulation of blood pressure], in Blood Vessels (PMID 2201205)
- the compound inhibits the reaction [EDN1 protein results in decreased vasoconstriction], in Kidney, Blood Vessels (PMID 2201205)
- the compound inhibits the reaction [NPY protein results in increased vasoconstriction], in Mesenteric Arteries (PMID 10336522)

Compound: Nifedipine (MeSH D009543)
